SFI1: pathway-derived functional interactions
Reactome functional interaction network. Organism: Homo sapiens.

SFI1 acts on [catalysis] RAB8A.
SFI1 is acted on by [activation] SEPTIN2.
SFI1 is acted on by [catalysis, same complex, shared input] PLK1.
SFI1 is functionally linked, without direction, to [same complex, shared input] AHI1, AJUBA, B9D1, B9D2, BORA, C2CD3, CC2D2A, CEP164, CEP83, CEP89, FBF1, HMMR, MARK4, MKS1, MZT1, MZT2A, MZT2B, NEDD1, NME7, NPHP1, NPHP4, NUMA1, RAB11A, RAB3IP, RPGRIP1L, SCLT1, TCTN1, TCTN2, TCTN3, TMEM216, TMEM67, TPX2, TTBK2, TUBG1, TUBG2, TUBGCP2, TUBGCP3, TUBGCP4, TUBGCP5, TUBGCP6.
SFI1 is functionally linked, without direction, to [same complex] ACTR1A, AKAP9, ALMS1, AURKA, CCP110, CDK1, CDK5RAP2, CEP131, CEP135, CEP152, CEP162, CEP192, CEP250, CEP290, CEP41, CEP43, CEP57, CEP63, CEP70, CEP72, CEP76, CEP78, CEP97, CETN2, CKAP5, CLASP1, CNTRL, CPAP, CSNK1D, CSNK1E, DCTN1, DCTN2, DCTN3, DYNC1H1, DYNC1I2, DYNLL1, HAUS1, HAUS2, HAUS3, HAUS4, HAUS5, HAUS6, HAUS7, HAUS8, HSP90AA1, IQCB1, KIF24, MAPRE1, NDE1, NEK2, NINL, ODF2, OFD1, PAFAH1B1, PCM1, PCNT, PLK4, PPP2R1A, PRKACA, PRKAR2B, SDCCAG8, SSNA1, TUBA1A, TUBA4A, TUBB, TUBB4A, TUBB4B, YWHAE, YWHAG.